# N-oleoylethanolamide
Type: metabolite

Targets:
- GPR119 [GPR119] (agonist; pEC50 5.4-6.3; human; PMID 16517404, 19901198, 23396314)
- GPR55 [GPR55] (agonist; pEC50 6.2-6.5; human; PMID 17876302)
- Peroxisome proliferator-activated receptor-α [PPARA] (agonist, selective; pIC50 6.9; human; PMID 12955147, 15910890)